Outer dynein arm assembly enabled by pierce1 and pierce2 Drer
Organism: Danio rerio
Type: Gene Ontology causal activity model

Activities:
1. activity of pierce1 [genetic interaction: PMID 34715025]
   is causally upstream of or within outer dynein arm assembly [genetic interaction: PMID 34715025]

2. activity of pierce2 [genetic interaction: PMID 34715025]
   is causally upstream of or within outer dynein arm assembly [genetic interaction: PMID 34715025]

3. activity of pierce1 [genetic interaction: PMID 34715025]
   is causally upstream of or within embryonic heart tube left/right pattern formation [genetic interaction: PMID 34715025]

4. activity of pierce2 [genetic interaction: PMID 34715025]
   is causally upstream of or within embryonic heart tube left/right pattern formation [genetic interaction: PMID 34715025]

Gene products: pierce1, pierce2